EC 3.5.1.29: 2-(acetamidomethylene)succinate hydrolase (BRENDA)
Reaction: 2-(Acetamidomethylene)succinate + 2 H2O = acetate + succinate semialdehyde + NH3 + CO2
Class: Hydrolases > Acting on carbon-nitrogen bonds, other than peptide bonds > In linear amides
Synonyms: alpha-(N-acetylaminomethylene)succinic acid hydrolase, compound A hydrolase, alpha-(N-acetylaminomethylene)succinic acid amidohydrolase, AAMSAH, AAMS amidohydrolase, (E)-2-(acetamidomethylene)succinate hydrolase, E-2AMS hydrolase, mlr6787
MetaCyc pathways: vitamin B6 degradation I
KEGG pathways: Microbial metabolism in diverse environments; Vitamin B6 metabolism

Protein in Mesorhizobium loti: MAFF303099 [Mukherjee 2008]; studied in [Yuan 2008]; mlr6787 (Q988D4) [Nagase 2012, Zhang 2013]
Natural substrates and products in Mesorhizobium loti: the enzyme is involved in the catabolism of pyridoxal 5'-phosphate (vitamin B6) [Mukherjee 2008]; 2-(acetamidomethylene)succinate + 2 H2O -> acetate + succinate semialdehyde + NH3 + CO2 [Zhang 2013]
Substrates and products in Mesorhizobium loti: 2-(acetamidomethylene)succinate + 2 H2O -> acetate + succinate semialdehyde + NH3 + CO2 [Mukherjee 2008, Yuan 2008]; 2-(acetamidomethylene)succinate + 2 H2O -> acetate + succinate semialdehyde + NH3 + CO2 (molecular docking of two substrate isomers E- and Z-2-(acetamidomethylene)succinate to the hydrolase, molecular dynamics simulations and calculations of binding free energies, overview) [Zhang 2013]
Metals and ions in Mesorhizobium loti: not activated by Zn2+, Fe2+, or Ni2+ (1 mM each) [Yuan 2008]
Inhibitors (-) in Mesorhizobium loti: not inhibited by Zn2+, Fe2+, or Ni2+ (1 mM each), the enzyme is not affected when incubated for 30 min at 30°C in buffer containing 100 mM EDTA [Yuan 2008]
KM in Mesorhizobium loti: 0.143 mM for 2-(Acetamidomethylene)succinate [Mukherjee 2008]; 0.0537 mM for alpha-(N-acetylaminomethylene)succinic acid (at 25°C) [Yuan 2008]
kcat in Mesorhizobium loti: 0.6 s-1 for 2-(Acetamidomethylene)succinate [Mukherjee 2008]; 307.3 s-1 for alpha-(N-acetylaminomethylene)succinic acid (at 25°C) [Yuan 2008]
Specific activity in Mesorhizobium loti: 0.468 µmol/min/mg (crude extract, at 25°C) [Yuan 2008]; 1.89 µmol/min/mg (purified enzyme, at 25°C) [Yuan 2008]
Function in Mesorhizobium loti: metabolism (binding of (E)-2-(acetamidomethylene)succinate to the enzyme is crucial for biological function of the enzyme and the last step reaction of vitamin B6 biological degradation) [Zhang 2013]; molecular docking of the two substrate isomers E- and Z-2-(acetamidomethylene)succinate to the hydrolase, molecular dynamics simulations and calculations of binding free energies, usage of X-ray crystal structure of E-2AMS hydrolase, PDB ID 3KXP, overview [Zhang 2013]; physiological function (binding of (E)-2-(acetamidomethylene)succinate to the enzyme is crucial for biological function of the enzyme and the last step reaction of vitamin B6 biological degradation) [Zhang 2013]
Subunits in Mesorhizobium loti: dimer (2 * 34000, SDS-PAGE) [Yuan 2008]; dimer (2 * 29896, calculated from amino acid sequence) [Yuan 2008]
Molecular weight in Mesorhizobium loti: 29896 Da (2 * 29896, calculated from amino acid sequence) [Yuan 2008]; 34000 Da (2 * 34000, SDS-PAGE) [Yuan 2008]; 64000 Da (native enzyme, gel filtration) [Yuan 2008]
pH optimum in Mesorhizobium loti: 7 (in 100 mM GTA buffer) [Yuan 2008]; 7 (in sodium diphosphate buffer) [Yuan 2008]; 7.5 (in potassium or sodium phosphate buffer) [Yuan 2008]; 8 (in Tris-HCl) [Yuan 2008]
Temperature optimum in Mesorhizobium loti: 35 °C (in 0.1 M potassium phosphate buffer (pH 7.0)) [Yuan 2008]
Thermal stability in Mesorhizobium loti: 50 °C (the enzyme is stable at 50°C for 10 min, the half-lives of the enzyme are 193.6, 77.3, 21.6, and 13.6 min at 50, 55, 58, and 60°C, respectively) [Yuan 2008]
Cloning in Mesorhizobium loti: overexpressed in Escherichia coli [Mukherjee 2008]; expressed in Escherichia coli BL21 (DE3) and JM109 cells [Yuan 2008]
Purification in Mesorhizobium loti: ammonium sulfate fractionation, butyl-Toyopearl column chromatography, hydoxylapatite column chromatography, and Sephadex G25 gel filtration [Yuan 2008]
Names used in Mesorhizobium loti: AAMS amidohydrolase [Yuan 2008, Nagase 2012]; AAMSAH [Yuan 2008]; alpha-(N-acetylaminomethylene)succinic acid amidohydrolase [Yuan 2008]; mlr6787 [Nagase 2012]; E-2AMS hydrolase [Zhang 2013]

Protein in Pseudomonas sp.: MA-1 [Huynh 1985, Nyns 1969]
Natural substrates and products in Pseudomonas sp.: 2-(acetamidomethylene)succinate + 2 H2O -> acetate + succinate semialdehyde + NH3 + CO2 [Huynh 1985]; 2-(acetamidomethylene)succinate + 2 H2O -> acetate + succinate semialdehyde + NH3 + CO2 (step in the pathway of enzymatic degradation of vitamin B6) [Nyns 1969]
Substrates and products in Pseudomonas sp.: 2-(acetamidomethylene)succinate + 2 H2O => acetate + succinate semialdehyde + NH3 + CO2 (product: same products as formed by acid hydrolysis) [Huynh 1985, Nyns 1969]
Inhibitors (-) in Pseudomonas sp.: alpha-hydroxyglutarate (competitive inhibition) [Huynh 1985]; alpha-ketoglutarate (competitive inhibition) [Huynh 1985]; citrate (competitive inhibition) [Huynh 1985]; diphosphate (competitive inhibition) [Huynh 1985]; fumarate (competitive inhibition) [Huynh 1985]; glutamate (competitive inhibition) [Huynh 1985]; Glutarate (competitive inhibition) [Huynh 1985]; Hg2+ [Huynh 1985]; Itaconate (competitively inhibited by di-and tricarboxylic acids, itaconic acid being most effective, monocarboxylic acids do not inhibit) [Huynh 1985]; malate (competitive inhibition) [Huynh 1985]; Maleate (competitive inhibition) [Huynh 1985]; malonate (competitive inhibition) [Huynh 1985]; N-acetyl-DL-aspartate (competitive inhibition) [Huynh 1985]; oxaloacetate (competitive inhibition) [Huynh 1985]; phosphate (competitive inhibition) [Huynh 1985]; SO32- (inhibitory effect increases rapidly with time to a constant level, not competitve with substrate) [Huynh 1985]; succinate (competitive inhibition) [Huynh 1985]
KM in Pseudomonas sp.: 0.003 mM for 2-(Acetamidomethylene)succinate (at pH 6.5 and 25°C) [Huynh 1985]; 0.058 mM for 2-(Acetamidomethylene)succinate [Nyns 1969]
kcat in Pseudomonas sp.: 1.67 s-1 for 2-(Acetamidomethylene)succinate [Huynh 1985]
Specific activity in Pseudomonas sp.: 3.12 µmol/min/mg [Huynh 1985]
Subunits in Pseudomonas sp.: monomer (SDS-PAGE) [Huynh 1985]
Molecular weight in Pseudomonas sp.: 32500 Da (gel filtration) [Huynh 1985]
pH optimum in Pseudomonas sp.: 6.5-7.5 (pH 6.5 in 50 mM sodium phosphate, MES and HEPES buffers, pH 7.5 in Tris buffer) [Huynh 1985]; 6-7 (pH 6 potassium phosphate buffer, pH 7 in diphosphate buffer, pH 7-7.5 in Tris buffer) [Nyns 1969]
pH range in Pseudomonas sp.: 6-10 (most efficient between pH 6.0 and 7.0) [Huynh 1985]
Temperature optimum in Pseudomonas sp.: 25 °C [Huynh 1985, Nyns 1969]
pH stability in Pseudomonas sp.: 6-10 (loses activity rapidly between 4.0 and 5.0) [Huynh 1985]
Thermal stability in Pseudomonas sp.: 70-90 °C (at pH 8 and 70°C stable for 1 min, loses activity completely in 1 min at 90°C) [Huynh 1985]
Stability in Pseudomonas sp.: stable at room temperature between pH 6 and 10 [Huynh 1985]
Purification in Pseudomonas sp.: purified 22-fold [Nyns 1969]

Protein in Mesorhizobium japonicum MAFF 303099: mlr6787 (Q988D4) [Kobayashi 2009]; studied in [McCulloch 2010]
Natural substrates and products in Mesorhizobium japonicum MAFF 303099: (2-acetamidomethylene)succinate + 2 H2O -> acetate + succinate semialdehyde + NH3 + CO2 [Kobayashi 2009]; (E)-2-(acetamidomethylene)succinate + H2O -> succinic semialdehyde + acetate + CO2 + NH3 [McCulloch 2010]
Function in Mesorhizobium japonicum MAFF 303099: metabolism (AAMS amidohydrolase is involved in a degradation pathway of vitamin B6 (final step in degradation pathway I of vitamin B6)) [Kobayashi 2009]; metabolism (the enzyme catalyzes the final reaction in the degradation of vitamin B6) [McCulloch 2010]
Variants in Mesorhizobium japonicum MAFF 303099: D130N (inactive) [McCulloch 2010]; S106A (inactive) [McCulloch 2010]; S230A (inactive, the active site mutant cannot be assayed because this protein precipitates in the assay buffer) [McCulloch 2010]; S230C (inactive) [McCulloch 2010]; S230N (inactive, the active site mutant cannot be assayed because this protein precipitates in the assay buffer) [McCulloch 2010]
Subunits in Mesorhizobium japonicum MAFF 303099: homodimer (2 * 34000, SDS-PAGE) [Kobayashi 2009]
Molecular weight in Mesorhizobium japonicum MAFF 303099: 34000 Da (2 * 34000, SDS-PAGE) [Kobayashi 2009]
Crystal structure in Mesorhizobium japonicum MAFF 303099: sitting drop vapor diffusion method, using 100 mM Tris-HCl buffer (final pH 8.5), 20% (w/v) PEG 8000, 275 mM MgCl2 [Kobayashi 2009]; hanging drop vapor diffusion method, using 9% (w/v) PEG 8000, 200 mM MgCl2, and 100 mM Tris at pH 7.8 [McCulloch 2010]
Cloning in Mesorhizobium japonicum MAFF 303099: expressed in Escherichia coli BL21(DE3) cells [Kobayashi 2009]; expressed in Escherichia coli B834(DE3) cells [McCulloch 2010]
Purification in Mesorhizobium japonicum MAFF 303099: ammonium sulfate precipitation, butyl-Toyopearl column chromatography, hydroxylapatite column chromatography, and 5-diol-300II gel filtration [Kobayashi 2009]; Ni-NTA column chromatography and Superdex 75 gel filtration [McCulloch 2010]
Names used in Mesorhizobium japonicum MAFF 303099: AAMS amidohydrolase [Kobayashi 2009]; alpha-(N-acetylaminomethylene)succinic acid amidohydrolase [Kobayashi 2009]; (E)-2-(acetamidomethylene)succinate hydrolase [McCulloch 2010]; E-2AMS hydrolase [McCulloch 2010]

Protein in Arthrobacter sp.: Cr-7 [Huynh 1985]
Inhibitors (-) in Arthrobacter sp.: alpha-ketoglutarate [Huynh 1985]; diphosphate [Huynh 1985]; fumarate [Huynh 1985]; Itaconate (competitively inhibited by di-and tricarboxylic acids, itaconic acid being most effective, monocarboxylic acids do not inhibit) [Huynh 1985]; N-acetyl-DL-aspartate [Huynh 1985]; oxaloacetate [Huynh 1985]; phosphate [Huynh 1985]; SO32- (inhibitory effect increases rapidly with time to a constant level, not competitve with substrate) [Huynh 1985]; succinate [Huynh 1985]
Subunits in Arthrobacter sp.: monomer [Huynh 1985]

Protein in Mesorhizobium loti MAFF303099: MAFF303099 [Mukherjee 2008]; studied in [Yuan 2008]
Natural substrates and products in Mesorhizobium loti MAFF303099: the enzyme is involved in the catabolism of pyridoxal 5'-phosphate (vitamin B6) [Mukherjee 2008]
Substrates and products in Mesorhizobium loti MAFF303099: 2-(acetamidomethylene)succinate + 2 H2O -> acetate + succinate semialdehyde + NH3 + CO2 [Mukherjee 2008, Yuan 2008]

Natural substrates and products in Pseudomonas sp. IA: 2-(acetamidomethylene)succinate + 2 H2O -> acetate + succinate semialdehyde + NH3 + CO2 [Huynh 1985]
Substrates and products in Pseudomonas sp. IA: 2-(acetamidomethylene)succinate + 2 H2O => acetate + succinate semialdehyde + NH3 + CO2 (product: same products as formed by acid hydrolysis) [Huynh 1985]

Names used in unnamed organism: compound A hydrolase [Huynh 1985, Nyns 1969]

References:
[Huynh 1985] Huynh, M.S.; Snell, E.E. Enzymes of vitamin B6 degradation. Purification and properties of two N-acetylamidohydrolases (1985), J. Biol. Chem., 260, 2379-2383.
[Nyns 1969] Nyns, E.J.; Zach, D.; Snell, E.E. The bacterial oxidation of vitamin B6 (1969), J. Biol. Chem., 244, 2601-2605.
[Mukherjee 2008] Mukherjee, T.; Hilmey, D.G.; Begley, T.P. PLP Catabolism: Identification of the 2-(acetamidomethylene)succinate hydrolase gene in Mesorhizobium loti MAFF303099 (2008), Biochemistry, 47, 6233-6241.
[Yuan 2008] Yuan, B.; Yokochi, N.; Yoshikane, Y.; Ohnishi, K.; Ge, F.; Yagi, T. Gene identification and characterization of the pyridoxine degradative enzyme alpha-(N-acetylaminomethylene)succinic acid amidohydrolase from Mesorhizobium loti MAFF303099 (2008), J. Nutr. Sci. Vitaminol., 54, 185-190.
[Kobayashi 2009] Kobayashi, J.; Yoshida, H.; Chu, H.N.; Yoshikane, Y.; Kamitori, S.; Yagi, T. Crystallization and preliminary X-ray analysis of AAMS amidohydrolase, the final enzyme in degradation pathway I of pyridoxine (2009), Acta Crystallogr. Sect. F, 65, 829-831.
[McCulloch 2010] McCulloch, K.M.; Mukherjee, T.; Begley, T.P.; Ealick, S.E. Structure determination and characterization of the vitamin B6 degradative enzyme (E)-2-(acetamidomethylene)succinate hydrolase (2010), Biochemistry, 49, 1226-1235.
[Nagase 2012] Nagase, T.; Mugo, A.N.; Chu, H.N.; Yoshikane, Y.; Ohnishi, K.; Yagi, T. The mll6786 gene encodes a repressor protein controlling the degradation pathway for vitamin B6 in Mesorhizobium loti (2012), FEMS Microbiol. Lett., 329, 116-122.
[Zhang 2013] Zhang, J.L.; Zheng, Q.C.; Li, Z.Q.; Zhang, H.X. How does (E)-2-(acetamidomethylene)succinate bind to its hydrolase? From the binding process to the final result (2013), PLoS ONE, 8, e53811.